Two intracellular and cell type-specific bacterial symbionts
Two intracellular and cell type-specific bacterial symbionts in the placozoan Trichoplax H2. Harald R. Gruber-Vodicka, et al. Nat Microbiol. 2019;4(9):1465-1474. PMC6784892, F4

Physiological reconstructions based on RAST annotations and Pathway Tools metabolic modelling. Functions that are discussed in the text and highly expressed are indicated in red. a, ‘R. eludens’. b, ‘G. incantans’. Bold font indicates primary function. ABC, ATP-binding cassette; AdoMet, S-adenosyl-l-methionine; MFS, major facilitator superfamily; nt, nucleotide; nt-ACTUI, the nucleotides a cell can import (all but guanine); P, phosphate; PEP, phosphoenolpyruvate; T4SS, type IV secretion system; TRAP, tripartite ATP-independent periplasmic.

Text mining of the figure suggests these Homo sapiens genes: EYS, 100187907, CA1
